Swainston2016 - Reconstruction of human metabolic network (Recon 2.2) (BioModels MODEL1603150001): Transport, extracellular (part 10 of 15)
Organism: Homo sapiens
1472 reactions and 242 genes.

855. L-proline reversible transport via proton symport
   H+ [extracellular space] + L-proline [extracellular space] <-> H+ [cytoplasm] + L-proline [cytoplasm]
   Genes: SLC36A1 [HGNC:18761] or SLC36A2 [HGNC:18762]
   Evidence: PMID 15058382, 21501141, 24653705
   Note: PROt2r rxn in recon 1 needs to be modified for GPR. proton coupled symport transport. PAT2 expressed in kidney, muscles, heart, transports glycine, alanine, proline.

856. Amino Acid-Polyamine-Organocation (APC) TCDB:2.A.3.8.1
   L-serine [extracellular space] + L-proline [cytoplasm] <-> L-serine [cytoplasm] + L-proline [extracellular space]
   Genes: SLC7A5 [HGNC:11063]
   Evidence: PMID 14770309, 14770310

857. Amino Acid-Polyamine-Organocation (APC) TCDB:2.A.3.8.1
   L-methionine [extracellular space] + L-proline [cytoplasm] <-> L-methionine [cytoplasm] + L-proline [extracellular space]
   Genes: SLC7A5 [HGNC:11063]
   Evidence: PMID 14770309, 14770310

858. L-methionine transport via diffusion (extracellular to cytosol)
   L-methionine [extracellular space] <-> L-methionine [cytoplasm]
   Genes: SLC43A2 [HGNC:23087] or SLC43A1 [HGNC:9225]
   Evidence: PMID 12930836, 14624363, 15659399

859. Amino Acid-Polyamine-Organocation (APC) TCDB:2.A.3.8.1
   L-serine [extracellular space] + L-methionine [cytoplasm] <-> L-serine [cytoplasm] + L-methionine [extracellular space]
   Genes: SLC7A5 [HGNC:11063]
   Evidence: PMID 14770309, 14770310

860. Amino Acid-Polyamine-Organocation (APC) TCDB:2.A.3.8.1
   L-methionine [extracellular space] + L-tryptophan [cytoplasm] <-> L-methionine [cytoplasm] + L-tryptophan [extracellular space]
   Genes: SLC7A5 [HGNC:11063]
   Evidence: PMID 14770309, 14770310

861. Amino Acid-Polyamine-Organocation (APC) TCDB:2.A.3.8.1
   L-methionine [extracellular space] + L-phenylalanine [cytoplasm] <-> L-methionine [cytoplasm] + L-phenylalanine [extracellular space]
   Genes: SLC7A5 [HGNC:11063]
   Evidence: PMID 14770309, 14770310

862. Amino Acid-Polyamine-Organocation (APC) TCDB:2.A.3.8.1
   L-methionine [extracellular space] + L-tyrosine [cytoplasm] <-> L-methionine [cytoplasm] + L-tyrosine [extracellular space]
   Genes: SLC7A5 [HGNC:11063]
   Evidence: PMID 14770309, 14770310

863. Amino Acid-Polyamine-Organocation (APC) TCDB:2.A.3.8.1
   L-methionine [extracellular space] + L-valine [cytoplasm] <-> L-methionine [cytoplasm] + L-valine [extracellular space]
   Genes: SLC7A5 [HGNC:11063]
   Evidence: PMID 14770309, 14770310

864. Amino Acid-Polyamine-Organocation (APC) TCDB:2.A.3.8.1
   L-threonine [cytoplasm] + L-methionine [extracellular space] <-> L-threonine [extracellular space] + L-methionine [cytoplasm]
   Genes: SLC7A5 [HGNC:11063]
   Evidence: PMID 14770309, 14770310

865. Amino Acid-Polyamine-Organocation (APC) TCDB:2.A.3.8.1
   L-methionine [extracellular space] + L-isoleucine [cytoplasm] <-> L-methionine [cytoplasm] + L-isoleucine [extracellular space]
   Genes: SLC7A5 [HGNC:11063]
   Evidence: PMID 14770309, 14770310

866. Amino Acid-Polyamine-Organocation (APC) TCDB:2.A.3.8.1
   L-serine [extracellular space] + L-isoleucine [cytoplasm] <-> L-serine [cytoplasm] + L-isoleucine [extracellular space]
   Genes: SLC7A5 [HGNC:11063]
   Evidence: PMID 14770309, 14770310

867. Amino Acid-Polyamine-Organocation (APC) TCDB:2.A.3.8.1
   L-tryptophan [extracellular space] + L-isoleucine [cytoplasm] <-> L-isoleucine [extracellular space] + L-tryptophan [cytoplasm]
   Genes: SLC7A5 [HGNC:11063] and SLC3A2 [HGNC:11026]
   Evidence: PMID 14770309, 14770310

868. Amino Acid-Polyamine-Organocation (APC) TCDB:2.A.3.8.1
   L-tyrosine [extracellular space] + L-isoleucine [cytoplasm] <-> L-isoleucine [extracellular space] + L-tyrosine [cytoplasm]
   Genes: SLC7A5 [HGNC:11063]
   Evidence: PMID 14770309, 14770310

869. Amino Acid-Polyamine-Organocation (APC) TCDB:2.A.3.8.1
   L-proline [extracellular space] + L-isoleucine [cytoplasm] <-> L-isoleucine [extracellular space] + L-proline [cytoplasm]
   Genes: SLC7A5 [HGNC:11063]
   Evidence: PMID 14770309, 14770310

870. Amino Acid-Polyamine-Organocation (APC) TCDB:2.A.3.8.1
   L-valine [extracellular space] + L-isoleucine [cytoplasm] <-> L-isoleucine [extracellular space] + L-valine [cytoplasm]
   Genes: SLC7A5 [HGNC:11063]
   Evidence: PMID 14770309, 14770310

871. Amino Acid-Polyamine-Organocation (APC) TCDB:2.A.3.8.1
   L-threonine [extracellular space] + L-isoleucine [cytoplasm] <-> L-threonine [cytoplasm] + L-isoleucine [extracellular space]
   Genes: SLC7A5 [HGNC:11063]
   Evidence: PMID 14770309, 14770310

872. Y+LAT2 Utilized transport
   sodium(1+) [extracellular space] + L-serine [cytoplasm] + L-isoleucine [extracellular space] -> sodium(1+) [cytoplasm] + L-serine [extracellular space] + L-isoleucine [cytoplasm]
   Genes: SLC7A6 [HGNC:11064]
   Evidence: PMID 14770309, 14770310

873. Y+LAT2 Utilized transport
   sodium(1+) [extracellular space] + L-serine [extracellular space] + L-isoleucine [cytoplasm] -> sodium(1+) [cytoplasm] + L-serine [cytoplasm] + L-isoleucine [extracellular space]
   Genes: SLC7A6 [HGNC:11064]
   Evidence: PMID 14770309, 14770310

874. Y+LAT2 Utilized transport
   sodium(1+) [extracellular space] + L-methionine [cytoplasm] + L-isoleucine [extracellular space] -> sodium(1+) [cytoplasm] + L-methionine [extracellular space] + L-isoleucine [cytoplasm]
   Genes: SLC7A6 [HGNC:11064]
   Evidence: PMID 14770309, 14770310

875. Y+LAT2 Utilized transport
   sodium(1+) [extracellular space] + L-methionine [extracellular space] + L-isoleucine [cytoplasm] -> sodium(1+) [cytoplasm] + L-methionine [cytoplasm] + L-isoleucine [extracellular space]
   Genes: SLC7A6 [HGNC:11064]
   Evidence: PMID 14770309, 14770310

876. Y+LAT2 Utilized transport
   sodium(1+) [extracellular space] + L-isoleucine [extracellular space] + L-tryptophan [cytoplasm] -> sodium(1+) [cytoplasm] + L-tryptophan [extracellular space] + L-isoleucine [cytoplasm]
   Genes: SLC7A6 [HGNC:11064]
   Evidence: PMID 14770309, 14770310

877. Y+LAT2 Utilized transport
   sodium(1+) [extracellular space] + L-tryptophan [extracellular space] + L-isoleucine [cytoplasm] -> sodium(1+) [cytoplasm] + L-isoleucine [extracellular space] + L-tryptophan [cytoplasm]
   Genes: SLC7A6 [HGNC:11064]
   Evidence: PMID 14770309, 14770310

878. Y+LAT2 Utilized transport
   sodium(1+) [extracellular space] + L-isoleucine [extracellular space] + L-phenylalanine [cytoplasm] -> sodium(1+) [cytoplasm] + L-phenylalanine [extracellular space] + L-isoleucine [cytoplasm]
   Genes: SLC7A6 [HGNC:11064]
   Evidence: PMID 14770309, 14770310

879. Y+LAT2 Utilized transport
   sodium(1+) [extracellular space] + L-phenylalanine [extracellular space] + L-isoleucine [cytoplasm] -> sodium(1+) [cytoplasm] + L-isoleucine [extracellular space] + L-phenylalanine [cytoplasm]
   Genes: SLC7A6 [HGNC:11064]
   Evidence: PMID 14770309, 14770310

880. Y+LAT2 Utilized transport
   sodium(1+) [extracellular space] + L-isoleucine [extracellular space] + L-tyrosine [cytoplasm] -> sodium(1+) [cytoplasm] + L-tyrosine [extracellular space] + L-isoleucine [cytoplasm]
   Genes: SLC7A6 [HGNC:11064]
   Evidence: PMID 14770309, 14770310

881. Y+LAT2 Utilized transport
   sodium(1+) [extracellular space] + L-tyrosine [extracellular space] + L-isoleucine [cytoplasm] -> sodium(1+) [cytoplasm] + L-isoleucine [extracellular space] + L-tyrosine [cytoplasm]
   Genes: SLC7A6 [HGNC:11064]
   Evidence: PMID 14770309, 14770310

882. Y+LAT2 Utilized transport
   sodium(1+) [extracellular space] + L-isoleucine [extracellular space] + L-leucine [cytoplasm] -> sodium(1+) [cytoplasm] + L-leucine [extracellular space] + L-isoleucine [cytoplasm]
   Genes: SLC7A6 [HGNC:11064]
   Evidence: PMID 14770309, 14770310

883. Y+LAT2 Utilized transport
   sodium(1+) [extracellular space] + L-leucine [extracellular space] + L-isoleucine [cytoplasm] -> sodium(1+) [cytoplasm] + L-isoleucine [extracellular space] + L-leucine [cytoplasm]
   Genes: SLC7A6 [HGNC:11064]
   Evidence: PMID 14770309, 14770310

884. Y+LAT2 Utilized transport
   sodium(1+) [extracellular space] + L-isoleucine [extracellular space] + L-proline [cytoplasm] -> sodium(1+) [cytoplasm] + L-proline [extracellular space] + L-isoleucine [cytoplasm]
   Genes: SLC7A6 [HGNC:11064]
   Evidence: PMID 14770309, 14770310

885. Y+LAT2 Utilized transport
   sodium(1+) [extracellular space] + L-proline [extracellular space] + L-isoleucine [cytoplasm] -> sodium(1+) [cytoplasm] + L-isoleucine [extracellular space] + L-proline [cytoplasm]
   Genes: SLC7A6 [HGNC:11064]
   Evidence: PMID 14770309, 14770310

886. Y+LAT2 Utilized transport
   sodium(1+) [extracellular space] + L-isoleucine [extracellular space] + L-valine [cytoplasm] -> sodium(1+) [cytoplasm] + L-valine [extracellular space] + L-isoleucine [cytoplasm]
   Genes: SLC7A6 [HGNC:11064]
   Evidence: PMID 14770309, 14770310

887. Y+LAT2 Utilized transport
   sodium(1+) [extracellular space] + L-valine [extracellular space] + L-isoleucine [cytoplasm] -> sodium(1+) [cytoplasm] + L-isoleucine [extracellular space] + L-valine [cytoplasm]
   Genes: SLC7A6 [HGNC:11064]
   Evidence: PMID 14770309, 14770310

888. Y+LAT2 Utilized transport
   sodium(1+) [extracellular space] + L-threonine [cytoplasm] + L-isoleucine [extracellular space] -> sodium(1+) [cytoplasm] + L-threonine [extracellular space] + L-isoleucine [cytoplasm]
   Genes: SLC7A6 [HGNC:11064]
   Evidence: PMID 14770309, 14770310

889. Y+LAT2 Utilized transport
   sodium(1+) [extracellular space] + L-threonine [extracellular space] + L-isoleucine [cytoplasm] -> sodium(1+) [cytoplasm] + L-threonine [cytoplasm] + L-isoleucine [extracellular space]
   Genes: SLC7A6 [HGNC:11064]
   Evidence: PMID 14770309, 14770310

890. Y+LAT2 Utilized transport
   sodium(1+) [extracellular space] + L-lysinium(1+) [cytoplasm] + L-isoleucine [extracellular space] -> sodium(1+) [cytoplasm] + L-lysinium(1+) [extracellular space] + L-isoleucine [cytoplasm]
   Genes: SLC7A6 [HGNC:11064]
   Evidence: PMID 14770309, 14770310

891. Amino Acid-Polyamine-Organocation (APC) TCDB:2.A.3.8.15
   L-lysinium(1+) [extracellular space] + L-isoleucine [cytoplasm] -> L-lysinium(1+) [cytoplasm] + L-isoleucine [extracellular space]
   Genes: SLC7A9 [HGNC:11067]
   Evidence: PMID 14770309, 14770310

892. Y+LAT2 Utilized transport
   sodium(1+) [extracellular space] + ornithine [cytoplasm] + L-isoleucine [extracellular space] -> sodium(1+) [cytoplasm] + ornithine [extracellular space] + L-isoleucine [cytoplasm]
   Genes: SLC7A6 [HGNC:11064]
   Evidence: PMID 14770309, 14770310

893. Amino Acid-Polyamine-Organocation (APC) TCDB:2.A.3.8.15
   ornithine [extracellular space] + L-isoleucine [cytoplasm] -> ornithine [cytoplasm] + L-isoleucine [extracellular space]
   Genes: SLC7A9 [HGNC:11067]
   Evidence: PMID 14770309, 14770310

894. Y+LAT2 Utilized transport
   sodium(1+) [extracellular space] + L-isoleucine [extracellular space] + L-histidine [cytoplasm] -> sodium(1+) [cytoplasm] + L-histidine [extracellular space] + L-isoleucine [cytoplasm]
   Genes: SLC7A6 [HGNC:11064]
   Evidence: PMID 14770309, 14770310

895. Transport of L-Isoleucine into the intestinal cells by ATB0 transporter
   2 sodium(1+) [extracellular space] + chloride [extracellular space] + L-isoleucine [extracellular space] -> 2 sodium(1+) [cytoplasm] + chloride [cytoplasm] + L-isoleucine [cytoplasm]
   Genes: SLC6A14 [HGNC:11047]
   Evidence: PMID 18195088
   Note: ATB0 is both sodium and chloride coupled, with reaction stoichiometry 2Na+:1cl:1amino acid. The transporter is localted in the intestine, has a broad substrate specificity (both neutral and cationic amino acids), but is not involved in the transport of aspartate, glutamate and proline (PMID:18195088).

896. transport of L-Isoleucine by LAT1 in association with 4F2hc, across the apical surface of the memebranes.
   L-isoleucine [extracellular space] + L-leucine [cytoplasm] -> L-leucine [extracellular space] + L-isoleucine [cytoplasm]
   Evidence: PMID 10958334, 12634921, 19035290
   Note: leucine is the only amino acid tested for efflux. Expressed in ovary, placenta, brain, spleen, testis, activated lymphocytes and some tumor cells. Functions as a antiport transport system (DOI 10.1016/j.cell.2009.01.02), requires heterodimerization with glycoprotein CD98 (Pflugers Arch-Eur J Physiol (2000) 440:503-512, DOI 10.1007/s004240000274, PMID: 10958334).

897. Amino Acid-Polyamine-Organocation (APC) TCDB:2.A.3.8.1
   L-serine [extracellular space] + L-leucine [cytoplasm] <-> L-serine [cytoplasm] + L-leucine [extracellular space]
   Genes: SLC7A5 [HGNC:11063]
   Evidence: PMID 14770309, 14770310

898. Amino Acid-Polyamine-Organocation (APC) TCDB:2.A.3.8.1
   L-tryptophan [extracellular space] + L-leucine [cytoplasm] <-> L-leucine [extracellular space] + L-tryptophan [cytoplasm]
   Genes: SLC7A5 [HGNC:11063]
   Evidence: PMID 14770309, 14770310

899. Amino Acid-Polyamine-Organocation (APC) TCDB:2.A.3.8.1
   L-tyrosine [extracellular space] + L-leucine [cytoplasm] <-> L-leucine [extracellular space] + L-tyrosine [cytoplasm]
   Genes: SLC7A5 [HGNC:11063]
   Evidence: PMID 14770309, 14770310

900. Amino Acid-Polyamine-Organocation (APC) TCDB:2.A.3.8.1
   L-leucine [extracellular space] + L-proline [cytoplasm] <-> L-proline [extracellular space] + L-leucine [cytoplasm]
   Genes: SLC7A5 [HGNC:11063]
   Evidence: PMID 14770309, 14770310

901. Amino Acid-Polyamine-Organocation (APC) TCDB:2.A.3.8.1
   L-threonine [cytoplasm] + L-leucine [extracellular space] <-> L-threonine [extracellular space] + L-leucine [cytoplasm]
   Genes: SLC7A5 [HGNC:11063]
   Evidence: PMID 14770309, 14770310

902. Y+LAT2 Utilized transport
   sodium(1+) [extracellular space] + L-serine [extracellular space] + L-leucine [cytoplasm] -> sodium(1+) [cytoplasm] + L-serine [cytoplasm] + L-leucine [extracellular space]
   Genes: SLC7A6 [HGNC:11064]
   Evidence: PMID 14770309, 14770310

903. Y+LAT2 Utilized transport
   sodium(1+) [extracellular space] + L-serine [cytoplasm] + L-leucine [extracellular space] -> sodium(1+) [cytoplasm] + L-serine [extracellular space] + L-leucine [cytoplasm]
   Genes: SLC7A6 [HGNC:11064]
   Evidence: PMID 14770309, 14770310

904. Y+LAT2 Utilized transport
   sodium(1+) [extracellular space] + L-methionine [extracellular space] + L-leucine [cytoplasm] -> sodium(1+) [cytoplasm] + L-methionine [cytoplasm] + L-leucine [extracellular space]
   Genes: SLC7A6 [HGNC:11064]
   Evidence: PMID 14770309, 14770310

905. Y+LAT2 Utilized transport
   sodium(1+) [extracellular space] + L-methionine [cytoplasm] + L-leucine [extracellular space] -> sodium(1+) [cytoplasm] + L-methionine [extracellular space] + L-leucine [cytoplasm]
   Genes: SLC7A6 [HGNC:11064]
   Evidence: PMID 14770309, 14770310

906. Y+LAT2 Utilized transport
   sodium(1+) [extracellular space] + L-tryptophan [extracellular space] + L-leucine [cytoplasm] -> sodium(1+) [cytoplasm] + L-leucine [extracellular space] + L-tryptophan [cytoplasm]
   Genes: SLC7A6 [HGNC:11064]
   Evidence: PMID 14770309, 14770310

907. Y+LAT2 Utilized transport
   sodium(1+) [extracellular space] + L-leucine [extracellular space] + L-tryptophan [cytoplasm] -> sodium(1+) [cytoplasm] + L-tryptophan [extracellular space] + L-leucine [cytoplasm]
   Genes: SLC7A6 [HGNC:11064]
   Evidence: PMID 14770309, 14770310

908. Y+LAT2 Utilized transport
   sodium(1+) [extracellular space] + L-phenylalanine [extracellular space] + L-leucine [cytoplasm] -> sodium(1+) [cytoplasm] + L-leucine [extracellular space] + L-phenylalanine [cytoplasm]
   Genes: SLC7A6 [HGNC:11064]
   Evidence: PMID 14770309, 14770310

909. Y+LAT2 Utilized transport
   sodium(1+) [extracellular space] + L-leucine [extracellular space] + L-phenylalanine [cytoplasm] -> sodium(1+) [cytoplasm] + L-phenylalanine [extracellular space] + L-leucine [cytoplasm]
   Genes: SLC7A6 [HGNC:11064]
   Evidence: PMID 14770309, 14770310

910. Y+LAT2 Utilized transport
   sodium(1+) [extracellular space] + L-tyrosine [extracellular space] + L-leucine [cytoplasm] -> sodium(1+) [cytoplasm] + L-leucine [extracellular space] + L-tyrosine [cytoplasm]
   Genes: SLC7A6 [HGNC:11064]
   Evidence: PMID 14770309, 14770310

911. Y+LAT2 Utilized transport
   sodium(1+) [extracellular space] + L-leucine [extracellular space] + L-tyrosine [cytoplasm] -> sodium(1+) [cytoplasm] + L-tyrosine [extracellular space] + L-leucine [cytoplasm]
   Genes: SLC7A6 [HGNC:11064]
   Evidence: PMID 14770309, 14770310

912. Y+LAT2 Utilized transport
   sodium(1+) [extracellular space] + L-proline [extracellular space] + L-leucine [cytoplasm] -> sodium(1+) [cytoplasm] + L-leucine [extracellular space] + L-proline [cytoplasm]
   Genes: SLC7A6 [HGNC:11064]
   Evidence: PMID 14770309, 14770310

913. Y+LAT2 Utilized transport
   sodium(1+) [extracellular space] + L-leucine [extracellular space] + L-proline [cytoplasm] -> sodium(1+) [cytoplasm] + L-proline [extracellular space] + L-leucine [cytoplasm]
   Genes: SLC7A6 [HGNC:11064]
   Evidence: PMID 14770309, 14770310

914. Y+LAT2 Utilized transport
   sodium(1+) [extracellular space] + L-valine [extracellular space] + L-leucine [cytoplasm] -> sodium(1+) [cytoplasm] + L-leucine [extracellular space] + L-valine [cytoplasm]
   Genes: SLC7A6 [HGNC:11064]
   Evidence: PMID 14770309, 14770310

915. Y+LAT2 Utilized transport
   sodium(1+) [extracellular space] + L-leucine [extracellular space] + L-valine [cytoplasm] -> sodium(1+) [cytoplasm] + L-valine [extracellular space] + L-leucine [cytoplasm]
   Genes: SLC7A6 [HGNC:11064]
   Evidence: PMID 14770309, 14770310

916. Y+LAT2 Utilized transport
   sodium(1+) [extracellular space] + L-threonine [extracellular space] + L-leucine [cytoplasm] -> sodium(1+) [cytoplasm] + L-threonine [cytoplasm] + L-leucine [extracellular space]
   Genes: SLC7A6 [HGNC:11064]
   Evidence: PMID 14770309, 14770310

917. Y+LAT2 Utilized transport
   sodium(1+) [extracellular space] + L-threonine [cytoplasm] + L-leucine [extracellular space] -> sodium(1+) [cytoplasm] + L-threonine [extracellular space] + L-leucine [cytoplasm]
   Genes: SLC7A6 [HGNC:11064]
   Evidence: PMID 14770309, 14770310

918. Amino Acid-Polyamine-Organocation (APC) TCDB:2.A.3.8.15
   L-lysinium(1+) [extracellular space] + L-leucine [cytoplasm] -> L-lysinium(1+) [cytoplasm] + L-leucine [extracellular space]
   Genes: SLC7A9 [HGNC:11067]
   Evidence: PMID 14770309, 14770310

919. Y+LAT2 Utilized transport
   sodium(1+) [extracellular space] + L-lysinium(1+) [cytoplasm] + L-leucine [extracellular space] -> sodium(1+) [cytoplasm] + L-lysinium(1+) [extracellular space] + L-leucine [cytoplasm]
   Genes: SLC7A6 [HGNC:11064]
   Evidence: PMID 14770309, 14770310

920. transport of 3,4-Dihydroxy-L-phenylalanine by LAT1 in association with 4F2hc, across the apical surface of the memebranes.
   L-dopa [extracellular space] + L-leucine [cytoplasm] -> L-dopa [cytoplasm] + L-leucine [extracellular space]
   Evidence: PMID 10958334, 12634921, 19035290
   Note: leucine is the only amino acid tested for efflux. Expressed in ovary, placenta, brain, spleen, testis, activated lymphocytes and some tumor cells. Functions as a antiport transport system (DOI 10.1016/j.cell.2009.01.02), requires heterodimerization with glycoprotein CD98 (Pflugers Arch-Eur J Physiol (2000) 440:503-512, DOI 10.1007/s004240000274, PMID: 10958334).

921. 3,4-Dihydroxy-L-phenylalanine transport
   L-dopa [extracellular space] <-> L-dopa [cytoplasm]
   Genes: SLC16A10 [HGNC:17027]
   Evidence: PMID 11827462

922. Y+LAT2 Utilized transport
   sodium(1+) [extracellular space] + ornithine [cytoplasm] + L-leucine [extracellular space] -> sodium(1+) [cytoplasm] + ornithine [extracellular space] + L-leucine [cytoplasm]
   Genes: SLC7A6 [HGNC:11064]
   Evidence: PMID 14770309, 14770310

923. transport of L-Cystine into the cell in exchange for L-Leucine by b0,+AT transporter at the apical surfaces of the membranes of small intestine and renal cells.
   L-cystine [extracellular space] + L-leucine [cytoplasm] -> L-cystine [cytoplasm] + L-leucine [extracellular space]
   Genes: SLC3A1 [HGNC:11025] and SLC7A9 [HGNC:11067]
   Evidence: PMID 10958334, 11546643, 18195088, 19184091
   Note: sodium independant antiport transport system, exchanges di-basic amino acids into the cells and neutral amino acids out of the cell. Located on the apical surfaces of transporting epithelia. Cellular localization being small intestine, kidney (proximal tubule), lung, placenta, brain and thymus. Requires the heterodimerization with rBAT glycoprotein. (PMID: 10958334).

924. Transport of L-Leucine into the intestinal cells by ATB0 transporter
   2 sodium(1+) [extracellular space] + chloride [extracellular space] + L-leucine [extracellular space] -> 2 sodium(1+) [cytoplasm] + chloride [cytoplasm] + L-leucine [cytoplasm]
   Genes: SLC6A14 [HGNC:11047]
   Evidence: PMID 18195088
   Note: ATB0 is both sodium and chloride coupled, with reaction stoichiometry 2Na+:1cl:1amino acid. The transporter is localted in the intestine, has a broad substrate specificity (both neutral and cationic amino acids), but is not involved in the transport of aspartate, glutamate and proline (PMID:18195088).

925. Transport of L-Leucine into the cell and efflux of L-Phenylalanine out of the cell by LAT2 on the basolateral surfaces of kidney and intestine.
   L-leucine [extracellular space] + L-phenylalanine [cytoplasm] <-> L-phenylalanine [extracellular space] + L-leucine [cytoplasm]
   Evidence: PMID 10574970, 18195088
   Note: higer affinity for small neutral amino acids that LAT1, functions as exchanger (antiport system), at the basolateral surface of memebranes in transporting epithelia. Localized in the proximal tubule of kidney, small intestine. Lesser expression in ivary, placenta and brain. Heterodimerization with CD-98 for traficking of the complex to the mebrane. (Pflugers Arch-Eur J Physiol (2000) 440:503-512 DOI 10.1007/s00420000274). LAT2 carries both influx and efflux of phenylalanine, leucine and isoleucine, hence such reactions are reversible.

926. transport of L-Ornithine  into the cell in exchange for L-Leucine by b0,+AT transporter at the apical surfaces of the membranes of small intestine and renal cells.
   ornithine [extracellular space] + L-leucine [cytoplasm] -> ornithine [cytoplasm] + L-leucine [extracellular space]
   Genes: SLC3A1 [HGNC:11025] and SLC7A9 [HGNC:11067]
   Evidence: PMID 10958334, 11546643, 18195088, 19184091
   Note: sodium independant antiport transport system, exchanges di-basic amino acids into the cells and neutral amino acids out of the cell. Located on the apical surfaces of transporting epithelia. Cellular localization being small intestine, kidney (proximal tubule), lung, placenta, brain and thymus. Requires the heterodimerization with rBAT glycoprotein. (PMID: 10958334).

927. Y+LAT2 Utilized transport
   ornithine [cytoplasm] + L-lysinium(1+) [extracellular space] <-> L-lysinium(1+) [cytoplasm] + ornithine [extracellular space]
   Genes: SLC7A6 [HGNC:11064]
   Evidence: PMID 14770309, 14770310

928. Serine/Lysine Na-dependent exchange (Ser in)
   sodium(1+) [extracellular space] + L-serine [extracellular space] + L-lysinium(1+) [cytoplasm] -> sodium(1+) [cytoplasm] + L-serine [cytoplasm] + L-lysinium(1+) [extracellular space]
   Genes: SLC3A1 [HGNC:11025] and SLC7A7 [HGNC:11065]
   Evidence: PMID 14770310
   Note: SAB see PMID 14770310

929. L-lysine transport in via sodium symport
   sodium(1+) [extracellular space] + L-lysinium(1+) [extracellular space] -> sodium(1+) [cytoplasm] + L-lysinium(1+) [cytoplasm]
   Genes: SLC22A5 [HGNC:10969] or SLC6A14 [HGNC:11047]
   Evidence: PMID 11133652, 12719981

930. Y+LAT2 Utilized transport
   sodium(1+) [extracellular space] + L-lysinium(1+) [cytoplasm] + L-methionine [extracellular space] -> sodium(1+) [cytoplasm] + L-lysinium(1+) [extracellular space] + L-methionine [cytoplasm]
   Genes: SLC7A6 [HGNC:11064]
   Evidence: PMID 14770309, 14770310

931. L-lysine transport via diffusion (extracellular to cytosol)
   L-lysinium(1+) [extracellular space] -> L-lysinium(1+) [cytoplasm]
   Genes: SLC7A1 [HGNC:11057] or SLC7A2 [HGNC:11060] or SLC7A3 [HGNC:11061] or SLC38A4 [HGNC:14679]
   Evidence: PMID 11342143, 11414754, 11591158, 11891586, 12049641, 1348489, 14770310, 7534987, 8954799

932. Y+LAT2 Utilized transport
   sodium(1+) [extracellular space] + L-lysinium(1+) [cytoplasm] + L-tryptophan [extracellular space] -> sodium(1+) [cytoplasm] + L-lysinium(1+) [extracellular space] + L-tryptophan [cytoplasm]
   Genes: SLC7A6 [HGNC:11064]
   Evidence: PMID 14770309, 14770310

933. Amino Acid-Polyamine-Organocation (APC) TCDB:2.A.3.8.15
   L-serine [cytoplasm] + L-lysinium(1+) [extracellular space] -> L-serine [extracellular space] + L-lysinium(1+) [cytoplasm]
   Genes: SLC7A9 [HGNC:11067]
   Evidence: PMID 14770309, 14770310

934. Y+LAT2 Utilized transport
   sodium(1+) [extracellular space] + L-lysinium(1+) [cytoplasm] + L-phenylalanine [extracellular space] -> sodium(1+) [cytoplasm] + L-lysinium(1+) [extracellular space] + L-phenylalanine [cytoplasm]
   Genes: SLC7A6 [HGNC:11064]
   Evidence: PMID 14770309, 14770310

935. Amino Acid-Polyamine-Organocation (APC) TCDB:2.A.3.8.15
   L-lysinium(1+) [extracellular space] + L-methionine [cytoplasm] -> L-lysinium(1+) [cytoplasm] + L-methionine [extracellular space]
   Genes: SLC7A9 [HGNC:11067]
   Evidence: PMID 14770309, 14770310

936. Y+LAT2 Utilized transport
   sodium(1+) [extracellular space] + L-lysinium(1+) [cytoplasm] + L-tyrosine [extracellular space] -> sodium(1+) [cytoplasm] + L-lysinium(1+) [extracellular space] + L-tyrosine [cytoplasm]
   Genes: SLC7A6 [HGNC:11064]
   Evidence: PMID 14770309, 14770310

937. Amino Acid-Polyamine-Organocation (APC) TCDB:2.A.3.8.15
   L-lysinium(1+) [extracellular space] + L-tryptophan [cytoplasm] -> L-lysinium(1+) [cytoplasm] + L-tryptophan [extracellular space]
   Genes: SLC7A9 [HGNC:11067]
   Evidence: PMID 14770309, 14770310

938. Y+LAT2 Utilized transport
   sodium(1+) [extracellular space] + L-lysinium(1+) [cytoplasm] + L-proline [extracellular space] -> sodium(1+) [cytoplasm] + L-lysinium(1+) [extracellular space] + L-proline [cytoplasm]
   Genes: SLC7A6 [HGNC:11064]
   Evidence: PMID 14770309, 14770310

939. Amino Acid-Polyamine-Organocation (APC) TCDB:2.A.3.8.15
   L-lysinium(1+) [extracellular space] + L-phenylalanine [cytoplasm] -> L-lysinium(1+) [cytoplasm] + L-phenylalanine [extracellular space]
   Genes: SLC7A9 [HGNC:11067]
   Evidence: PMID 14770309, 14770310

940. Y+LAT2 Utilized transport
   sodium(1+) [extracellular space] + L-lysinium(1+) [cytoplasm] + L-valine [extracellular space] -> sodium(1+) [cytoplasm] + L-lysinium(1+) [extracellular space] + L-valine [cytoplasm]
   Genes: SLC7A6 [HGNC:11064]
   Evidence: PMID 14770309, 14770310

941. Amino Acid-Polyamine-Organocation (APC) TCDB:2.A.3.8.15
   L-lysinium(1+) [extracellular space] + L-tyrosine [cytoplasm] -> L-lysinium(1+) [cytoplasm] + L-tyrosine [extracellular space]
   Genes: SLC7A9 [HGNC:11067]
   Evidence: PMID 14770309, 14770310

942. Y+LAT2 Utilized transport
   sodium(1+) [extracellular space] + L-threonine [extracellular space] + L-lysinium(1+) [cytoplasm] -> sodium(1+) [cytoplasm] + L-threonine [cytoplasm] + L-lysinium(1+) [extracellular space]
   Genes: SLC7A6 [HGNC:11064]
   Evidence: PMID 14770309, 14770310

943. Amino Acid-Polyamine-Organocation (APC) TCDB:2.A.3.8.15
   L-lysinium(1+) [extracellular space] + L-proline [cytoplasm] -> L-lysinium(1+) [cytoplasm] + L-proline [extracellular space]
   Genes: SLC7A9 [HGNC:11067]
   Evidence: PMID 14770309, 14770310

944. Amino Acid-Polyamine-Organocation (APC) TCDB:2.A.3.8.1
   L-tryptophan [extracellular space] + L-proline [cytoplasm] <-> L-proline [extracellular space] + L-tryptophan [cytoplasm]
   Genes: SLC7A5 [HGNC:11063] and SLC3A2 [HGNC:11026]
   Evidence: PMID 14770309, 14770310

945. Amino Acid-Polyamine-Organocation (APC) TCDB:2.A.3.8.1
   L-phenylalanine [extracellular space] + L-proline [cytoplasm] <-> L-proline [extracellular space] + L-phenylalanine [cytoplasm]
   Genes: SLC7A5 [HGNC:11063] and SLC3A2 [HGNC:11026]
   Evidence: PMID 14770309, 14770310

946. L-phenylalanine transport via diffusion (extracellular to cytosol)
   L-phenylalanine [extracellular space] <-> L-phenylalanine [cytoplasm]
   Genes: SLC16A10 [HGNC:17027] or SLC43A2 [HGNC:23087] or SLC43A1 [HGNC:9225]
   Evidence: PMID 11827462, 14624363, 15659399

947. Amino Acid-Polyamine-Organocation (APC) TCDB:2.A.3.8.1
   L-serine [extracellular space] + L-phenylalanine [cytoplasm] <-> L-serine [cytoplasm] + L-phenylalanine [extracellular space]
   Genes: SLC7A5 [HGNC:11063]
   Evidence: PMID 14770309, 14770310

948. L-phenylalanine transport in via sodium symport
   sodium(1+) [extracellular space] + L-phenylalanine [extracellular space] -> sodium(1+) [cytoplasm] + L-phenylalanine [cytoplasm]
   Genes: SLC6A14 [HGNC:11047] or SLC7A1 [HGNC:11057] or SLC7A2 [HGNC:11060] or SLC7A3 [HGNC:11061] or SLC38A1 [HGNC:13447] or SLC38A2 [HGNC:13448] or (ACE2 [HGNC:13557] and SLC6A19 [HGNC:27960]) or SLC38A4 [HGNC:14679] or (SLC6A19 [HGNC:27960] and CLTRN [HGNC:29437])
   Evidence: PMID 10747860, 10891391, 10930503, 11325958, 11342143, 11414754, 11591158, 11891586, 12049641, 1348489, 14770310, 7534987, 8954799

949. Amino Acid-Polyamine-Organocation (APC) TCDB:2.A.3.8.1
   L-tryptophan [extracellular space] + L-phenylalanine [cytoplasm] <-> L-phenylalanine [extracellular space] + L-tryptophan [cytoplasm]
   Genes: SLC7A5 [HGNC:11063]
   Evidence: PMID 14770309, 14770310

950. Y+LAT2 Utilized transport
   sodium(1+) [extracellular space] + L-serine [cytoplasm] + L-phenylalanine [extracellular space] -> sodium(1+) [cytoplasm] + L-serine [extracellular space] + L-phenylalanine [cytoplasm]
   Genes: SLC7A6 [HGNC:11064]
   Evidence: PMID 14770309, 14770310

951. Y+LAT2 Utilized transport
   sodium(1+) [extracellular space] + L-serine [extracellular space] + L-phenylalanine [cytoplasm] -> sodium(1+) [cytoplasm] + L-serine [cytoplasm] + L-phenylalanine [extracellular space]
   Genes: SLC7A6 [HGNC:11064]
   Evidence: PMID 14770309, 14770310